Caption: Schematic model of the regulation of photosynthetic electron transport by the chloroplast thioredoxin system.The photosynthetic electron transport chain drives electrons from PSII through the cytochrome b 6f (Cyt b 6f) complex to PSI. PSI uses these electrons to reduce ferredoxin (Fd). This Fd can then be used (i) to reduce NADP to NADPH, a reaction that is catalysed by ferredoxin:NADP reductase (FNR), (ii) to reduce oxidised thioredoxin (TRX) to its reduced form in a reaction catalysed by ferredoxin:NADP reductase (FTR) or (iii) to transfer electrons back to either the Cyt b 6f complex or NDH/PCI. TRX can also be reduced by an NADPH‐dependent thioredoxin reductase (NTRC) pathway, which is also capable of directly reducing thiol disulphides on some proteins. The FTR and NTRC pathways have been reported to oppositely regulate the NDH/PC‐1 complex depending on conditions. Both the FTR and NTRC pathways can also activate certain carbon assimilation enzymes but under rather different light conditions. The NTRC pathway is responsible for the regulation of (i) ATPase, (ii) chlorophyll synthesis, (iii) the expression of chloroplast genes (such as PsbA, which encodes the D1 protein) through the plastid‐encoded polymerase (PEP) complex and chloroplast translation and (iv) D1 excision and repair pathways. NTRC is also required for the regeneration of the 2‐Cys peroxiredoxins and the transfer of electrons to the thylakoid lumen via the membrane‐anchored CcdA/HCF164 system, in order to regulate enzymes such as the state transition 7 (STN7) kinase.
Paper: ROS production and signalling in chloroplasts: cornerstones and evolving concepts. Christine H. Foyer, et al. Plant J. 2022 Aug;111(3):642-661. PMC9545066, F4
Pathway figure: ROS production and signalling in chloroplasts: cornerstones and evolving concepts
